2-amino-3-methylimidazo(4,5-f)quinoline
Mus musculus, Comparative Toxicogenomics Database, MeSH C029216

2-amino-3-methylimidazo(4,5-f)quinoline results in increased expression of protein:
- Jun, Tgfbr1, Tgfbr2, Wnt1 (PMID 22094457)

2-amino-3-methylimidazo(4,5-f)quinoline results in decreased expression of protein:
- Cdh1, Cdkn1a (PMID 22094457)

2-amino-3-methylimidazo(4,5-f)quinoline results in increased mutagenesis of gene:
- Apc (PMID 12034317)

Interactions in context:
- ABCC2 protein affects the transport of 2-amino-3-methylimidazo(4,5-f)quinoline (PMID 16611851)
- [CYP1A2 protein co-treated with 2-amino-3-methylimidazo(4,5-f)quinoline] results in increased mutagenesis of APRT gene (PMID 2023932)
- CYP1A2 protein affects the susceptibility to 2-amino-3-methylimidazo(4,5-f)quinoline (PMID 2023932)
